Lys01
Homo sapiens, Comparative Toxicogenomics Database, MeSH C573930

Interactions in context:
- Lys01 binds to and results in decreased activity of PPT1 protein (PMID 30442709)
